CSNK1G2 (Homo sapiens): relations recorded in Comparative Toxicogenomics Database
This database curates links between chemicals and genes. Its gene-to-gene pairs are inferred by rule, often only because both genes are linked to the same chemical, so the cited papers may not show a direct effect.

CSNK1G2 has its expression controlled by NAT10 [PMID 35877022]; NOG [PMID 27188386].
CSNK1G2 is affected by 4-hydroxynon-2-enal [PMID 12419474]; Aflatoxin B2 alpha [PMID 30157460]; Arsenic [PMID 25304211]; FR900359 [PMID 37730182]; Resveratrol [PMID 23557933]; Vitamin E [PMID 19244175]; benzo[a]pyrene [PMID 27901495]; benzo[e]pyrene [PMID 30157460]; bisphenol A [PMID 31601247]; dorsomorphin [PMID 27188386]; doxorubicin [PMID 29803840]; hydrogen peroxide [PMID 12419474, 21179406]; methapyrilene [PMID 30157460]; methylmercury chloride [PMID 23179753, 26272509, 27188386]; ozone [PMID 35430440]; sunitinib [PMID 31533062]; valproic acid [PMID 29154799].